MIR145 (Homo sapiens): relations recorded in Comparative Toxicogenomics Database
Pathway Commons computed the links between genes from records about chemicals. Many just mean that two genes share a chemical or a treatment in the cited papers.

MIR145 changes the state of YTHDF2 [PMID 28104805, 34213887].
MIR145 controls expression of CASP3 [PMID 30639269]; CASP9 [PMID 30639269]; CXCL8 [PMID 30639269]; ERCC2 [PMID 29705342]; IL6 [PMID 30639269]; KLF5 [PMID 30639269]; MMP2 [PMID 30639269]; MMP9 [PMID 30639269]; NFKBIA [PMID 30639269]; RELA [PMID 30639269]; TNF [PMID 30639269]; TP53 [PMID 30639269]; YTHDF2.
MIR145 controls production of N(6)-methyladenosine [PMID 28104805].
MIR145 has its expression controlled by IL6 [PMID 17621267]; TGFB1.
MIR145 is affected by 17beta-estradiol [PMID 30328349]; 5-aza-2'-deoxycytidine [PMID 17621267]; Glucose [PMID 24223694]; Resveratrol [PMID 22016468, 23954321]; SB 203580 [PMID 21712382]; Zinc deficiency [PMID 22171008]; all-trans-retinoic acid [PMID 23284745]; arecoline [PMID 21750350]; arsenite(3-) [PMID 22728250]; atorvastatin [PMID 29630879]; camptothecin [PMID 24726431]; decabromodiphenyl ether [PMID 26206603]; diallyl trisulfide [PMID 23430952]; ozone [PMID 24771714]; paraquat [PMID 25314302]; progesterone [PMID 30328349]; rifampicin [PMID 24552687]; sodium arsenite [PMID 28972549, 29705342]; valproic acid [PMID 29154799].